Organism: Homo sapiens
Source: miRTarBase
Content: experimentally tested microRNA to target interactions; genes are those of the organism named

Repressed targets with strong evidence (5):
- SPAG9 (sperm associated antigen 9): Luciferase reporter assay, qRT-PCR, Western blot; PMID 26790956
- ICAM1 (intercellular adhesion molecule 1): Luciferase reporter assay; PMID 26371161
- KEAP1 (kelch like ECH associated protein 1): Luciferase reporter assay, Microarray, qRT-PCR, Western blot; PMID 25896253
- MEOX2 (mesenchyme homeobox 2): Luciferase reporter assay, Western blotting, Immunoprecipitaion (IP), RNA-seq, qRT-PCR; PMID 33627047
- WNK1 (WNK lysine deficient protein kinase 1): Luciferase reporter assay; PMID 26378023

Weak evidence from HITS-CLIP, PMID 19536157 (15):
ARHGAP19, CHMP3, CSTF2T, DOK6, GRAMD2B, HEATR5A, INTS14, METTL15, PSMC2, RNF103-CHMP3, RNF8, SACM1L, TENT5A, TXNL1, VTI1A

Weak evidence from HITS-CLIP, PMID 21572407 (1):
- VEGFA (vascular endothelial growth factor A)

Weak evidence from HITS-CLIP, PMID 23313552 (5):
- TXK (TXK tyrosine kinase)
- NSUN4 (NOP2/Sun RNA methyltransferase 4)
- MICB (MHC class I polypeptide-related sequence B)
- RUNX1 (RUNX family transcription factor 1)
- WDR35 (WD repeat domain 35)

Weak evidence from HITS-CLIP, PMID 23824327 (76):
ABCC12, AGPAT4, AHCY, B3GALT5, BACE2, BARHL2, BID, BLMH, C19orf44, CAPRIN1, CEMIP2, CHRFAM7A, CISD1, CLDN1, COL19A1, CYP2A7, DEPP1, DNAJB2, EIF4EBP2, EPB41L4B, EPPIN, EPPIN-WFDC6, EXTL3, FRMD6, GABRA1,
GALNT1, GAN, GBX2, GFPT1, HLA-DRB1, HLA-DRB5, HMGB1, HOXB5, HSPA2, INO80D, KANSL3, KRABD3, MAGEB4, MARCHF2, MFSD6, MICALL1, MKX, MSANTD2, MTA3, MYO5A, MYOCD, PHAX, PHETA2, POU2F1, PRSS23,
RRP1B, RSPH4A, SERPINA4, SERPINB5, SIRPA, SKIL, SLC25A32, SLC38A7, SLIT1, SLX4, SMIM17, SNW1, SP1, SPIB, STRN, TM9SF4, TMEM132C, TOGARAM2, TRAFD1, TRPC4AP, WASF3, ZBTB26, ZNF429, ZNF629, ZNF638,
ZWILCH

Weak evidence from HITS-CLIP, PMID 27418678 (1):
- ATXN2 (ataxin 2)

Weak evidence from PAR-CLIP, HITS-CLIP, PMID 21572407 (1):
AP1AR

Weak evidence from PAR-CLIP, PMID 20371350 (6):
RBM12B, FAM204A, H3-3B, BCL2L2-PABPN1, TOR3A, HSP90AA1

Weak evidence from PAR-CLIP, PMID 21572407 (3):
TMEM138, ATXN2L, TLE3

Weak evidence from PAR-CLIP, PMID 22012620 (8):
- UBE2W (ubiquitin conjugating enzyme E2 W)
- UGT2A2 (UDP glucuronosyltransferase family 2 member A2)
- SUZ12 (SUZ12 polycomb repressive complex 2 subunit)
- UGT2A1 (UDP glucuronosyltransferase family 2 member A1 complex locus)
- CD2AP (CD2 associated protein)
- TRPV2 (transient receptor potential cation channel subfamily V member 2)
- TPBG (trophoblast glycoprotein)
- SMG1 (SMG1 nonsense mediated mRNA decay associated PI3K related kinase)

Weak evidence from PAR-CLIP, PMID 22100165 (1):
TNFAIP3

Weak evidence from PAR-CLIP, PMID 22291592 (1):
- SNX5 (sorting nexin 5)

Weak evidence from PAR-CLIP, PMID 23446348 (3):
- NUP50 (nucleoporin 50)
- OBI1 (ORC ubiquitin ligase 1)
- ZNF354B (zinc finger protein 354B)

Weak evidence from PAR-CLIP, PMID 23592263 (7):
ADRB1, ZFYVE9, SORCS2, ECT2, RACGAP1, NPEPPS, FOXL2

Weak evidence from PAR-CLIP, PMID 26701625 (2):
GNAI3, INAFM1

Weak evidence from PAR-CLIP, PMID 27292025 (2):
- RPL13A (ribosomal protein L13a)
- SLC6A4 (solute carrier family 6 member 4)

microRNA: hsa-miR-141-5p
